MNXR199835: reaction in the MetaNetX namespace

Reaction: UDP (MNXM1102128) + galacamine (MNXM1559737) + H(+) (MNXM1) = UDP-alpha-D-galactose (MNXM1104754) + 2-deoxystreptamine (MNXM6702)
Mass and charge balanced.
Compounds:
- UDP (MNXM1102128; chebi:58223), C9H11N2O12P2, charge -3, SMILES O=C1C=CN([C@@H]2O[C@H](COP(=O)([O-])OP(=O)([O-])[O-])[C@@H](O)[C@H]2O)C(=O)N1
- galacamine (MNXM1559737; metacycM:CPD-25588), C12H26N2O8, charge 2, SMILES [NH3+][C@@H]1C[C@H]([NH3+])[C@@H](O)[C@H](O[C@@H]2O[C@H](CO)[C@H](O)[C@H](O)[C@H]2O)[C@H]1O
- H(+) (MNXM1; mnx:PROTON), H, charge 1, SMILES [H+]
- UDP-alpha-D-galactose (MNXM1104754; chebi:66914), C15H22N2O17P2, charge -2, SMILES O=C1C=CN([C@@H]2O[C@H](COP(=O)([O-])OP(=O)([O-])O[C@H]3O[C@H](CO)[C@H](O)[C@H](O)[C@H]3O)[C@@H](O)[C@H]2O)C(=O)N1
- 2-deoxystreptamine (MNXM6702; chebi:65069), C6H16N2O3, charge 2, SMILES [NH3+][C@@H]1C[C@H]([NH3+])[C@@H](O)[C@H](O)[C@H]1O
EC numbers: 2.4.1

The same reaction in each source database:
- MetaCyc RXN-23147: UDP-alpha-D-galactose + 2-deoxystreptamine => galacamine + UDP + H+
